Caption: Porphyrin metabolic pathway in Synechocystis sp. PCC 6803. The blue dashed arrows represent multi-step enzymatic reactions. Gltx, glutamyl-tRNA synthetase; HemA, glutamyl-tRNA reductase; HemL,glutamate-1-semialdehyde 2,1-aminomutase; HemB, porphobilinogen synthase; HemC, hydroxymethylbilane synthase; HemD, uroporphyrin-III synthase; HemE, uroporphyrinogen decarboxylase; HemF, coproporphyrinogen III oxidase; HemN, oxygen-independent coproporphyrinogen III oxidase; HemJ, protoporphyrinogen IX oxidase; HemH, protoporphyrin/coproporphyrin ferrochelatase; Ho1/Ho2, heme oxygenase; PcyA, phycocyanobilin: ferredoxin oxidoreductase; CysG, uroporphyrin-III C-methyltransferase; ChlI, magnesium chelatase subunit I; ChlH, magnesium chelatase subunit H; ChlD, magnesium chelatase subunit D.
Paper: Promoting Heme and Phycocyanin Biosynthesis in Synechocystis sp. PCC 6803 by Overexpression of Porphyrin Pathway Genes with Genetic Engineering. Kai Cao, et al. Mar Drugs. 2023 Jul;21(7):403. PMC10382063, F1
Pathway figure: Promoting Heme and Phycocyanin Biosynthesis in Synechocystis sp. PCC 6803 by Overexpression of Porphyrin Pathway Genes with Genetic Engineering
